O-heptadecanoylcarnitine (Homo sapiens): relations recorded in Recon X
These relations were computed from reaction records, so a cited paper may support only one of the underlying steps.

O-heptadecanoylcarnitine is produced from (R)-carnitine [PMID 1988962].
O-heptadecanoylcarnitine is used to produce (R)-carnitine [PMID 1528846, 1988962, 11274214].
O-heptadecanoylcarnitine reacts with coenzyme A(4-) [PMID 1528846, 1988962, 11274214].